down-regulator of invasive growth 1
KEGG ortholog K11241
Symbol: DIG1

## Pathways
- MAPK signaling pathway - yeast (map04011)

## Genes in model organisms
- Saccharomyces cerevisiae (budding yeast): DIG1

## References
- Tedford K et al. Regulation of the mating pheromone and invasive growth responses in yeast by two MAP kinase substrates. Curr Biol 7:228-38 (1997) PMID:9094309
- Bardwell L et al. Differential regulation of transcription: repression by unactivated mitogen-activated protein kinase Kss1 requires the Dig1 and Dig2 proteins. Proc Natl Acad Sci U S A 95:15400-5 (1998) PMID:9860980
- Olson KA et al. Two regulators of Ste12p inhibit pheromone-responsive transcription by separate mechanisms. Mol Cell Biol 20:4199-209 (2000) doi:10.1128/MCB.20.12.4199-4209.2000
